A drug

Properties
  Formula: C16H17ClN2O4
  Exact mass: 336.0877
  Mol weight: 336.7702

Efficacy
  Analgesic

Name of this drug: Clonixeril (USAN/INN)
KEGG drug D03554

Cross-references
  CAS: 21829-22-1
  PubChem: 17397674
  LigandBox: D03554
  NIKKAJI: J11.162G
